Left side:
- (R)-lanthionine ketimine [(R)-lanthionine ketimine(2−)]: CHEBI:176891; formula C6H5NO4S, charge -2; SMILES O=C([O-])C1=N[C@H](C(=O)[O-])CSC1
- NADPH [NADPH(4−)]: CHEBI:57783; formula C21H26N7O17P3, charge -4; SMILES NC(=O)C1=CN([C@@H]2O[C@H](COP(=O)([O-])OP(=O)([O-])OC[C@H]3O[C@@H](n4cnc5c(N)ncnc54)[C@H](OP(=O)([O-])[O-])[C@@H]3O)[C@@H](O)[C@H]2O)C=CC1
- 2 x H(+) [hydron]: CHEBI:15378; formula H, charge 1; SMILES [H+]
Right side:
- (3R,5R)-1,4-thiomorpholine-3,5-dicarboxylate [(3R,5R)-1,4-thiomorpholine-3,5-dicarboxylate(1−)]: CHEBI:176892; formula C6H8NO4S, charge -1; SMILES O=C([O-])[C@@H]1CSC[C@@H](C(=O)[O-])[NH2+]1
- NADP(+) [NADP(3−)]: CHEBI:58349; formula C21H25N7O17P3, charge -3; SMILES NC(=O)c1ccc[n+]([C@@H]2O[C@H](COP(=O)([O-])OP(=O)([O-])OC[C@H]3O[C@@H](n4cnc5c(N)ncnc54)[C@H](OP(=O)([O-])[O-])[C@@H]3O)[C@@H](O)[C@H]2O)c1
Reaction SMILES (left to right): O=C([O-])C1=N[C@H](C(=O)[O-])CSC1.NC(=O)C1=CN([C@@H]2O[C@H](COP(=O)([O-])OP(=O)([O-])OC[C@H]3O[C@@H](N4C=NC5=C4N=CN=C5N)[C@H](OP(=O)([O-])[O-])[C@@H]3O)[C@@H](O)[C@H]2O)C=CC1.[H+].[H+]>>O=C([O-])[C@@H]1CSC[C@@H](C(=O)[O-])[NH2+]1.NC(=O)C1=CC=C[N+]([C@@H]2O[C@H](COP(=O)([O-])OP(=O)([O-])OC[C@H]3O[C@@H](N4C=NC5=C4N=CN=C5N)[C@H](OP(=O)([O-])[O-])[C@@H]3O)[C@@H](O)[C@H]2O)=C1
Status: approved, chemically balanced.

Enzymes curated in Swiss-Prot (5 proteins, 5 organisms):
- Bos taurus (Bovine): CRYM, Ketimine reductase mu-crystallin (Q2KHX6; physiological direction left-to-right; experimental; PMID:3191146)
- Homo sapiens (Human): CRYM, Ketimine reductase mu-crystallin (Q14894; physiological direction left-to-right; experimental; PMID:25931162)
- Macropus fuliginosus (Western gray kangaroo) (Kangurus fuliginosus): CRYM, Ketimine reductase mu-crystallin (Q28488; physiological direction left-to-right; by similarity)
- Mus musculus (Mouse): Crym, Ketimine reductase mu-crystallin (O54983; physiological direction left-to-right; by similarity)
- Rattus norvegicus (Rat): Crym, Ketimine reductase mu-crystallin (Q9QYU4; physiological direction left-to-right; by similarity)

Literature: PMID:3371353, PMID:25931162

These participants make up RHEA:68040: (R)-lanthionine ketimine + NADPH + 2 H(+) = (3R,5R)-1,4-thiomorpholine-3,5-dicarboxylate + NADP(+)
